MNXR168238: 23S rRNA (guanine(748)-N(1))-methyltransferase

Reaction: guanosine(748) in 23S rRNA + S-adenosyl-L-methionine = N(1)-methylguanosine(748) in 23S rRNA + S-adenosyl-L-homocysteine
Not balanced or not checked.
Compounds:
- guanosine(748) in 23S rRNA (MNXM1090012; rheaG:10275)
- S-adenosyl-L-methionine (MNXM1363767; chebi:59789), C15H23N6O5S, charge 1, SMILES C[S+](CC[C@H]([NH3+])C(=O)[O-])C[C@H]1O[C@@H](N2C=NC3=C2N=CN=C3N)[C@H](O)[C@@H]1O
- N(1)-methylguanosine(748) in 23S rRNA (MNXM1090013; rheaG:10276)
- S-adenosyl-L-homocysteine (MNXM1102167; chebi:57856), C14H20N6O5S, charge 0, SMILES NC1=NC=NC2=C1N=CN2[C@@H]1O[C@H](CSCC[C@H]([NH3+])C(=O)[O-])[C@@H](O)[C@H]1O
EC numbers: 2.1.1.188 (23S rRNA (guanine(748)-N(1))-methyltransferase)

The same reaction in each source database:
- Rhea 42904: guanosine(748) in 23S rRNA + S-adenosyl-L-methionine = N(1)-methylguanosine(748) in 23S rRNA + S-adenosyl-L-homocysteine + H(+)
